Organism: Homo sapiens
Source: miRTarBase
Content: experimentally tested microRNA to target interactions; genes are those of the organism named

Weak evidence from HITS-CLIP, PMID 19536157 (5):
- ELN (elastin)
- MAZ (MYC associated zinc finger protein)
- SCRT1 (scratch family transcriptional repressor 1)
- SDK2 (sidekick cell adhesion molecule 2)
- TOM1 (target of myb1 membrane trafficking protein)

Weak evidence from HITS-CLIP, PMID 23313552 (4):
- ATXN2 (ataxin 2)
- FOLR1 (folate receptor alpha)
- MTA1 (metastasis associated 1)
- PPP1R10 (protein phosphatase 1 regulatory subunit 10)

Weak evidence from HITS-CLIP, PMID 23824327 (9):
TXNRD3 TET3 KLHL12 WNT16 HSPA14 ZNF701 ACOX1 TRMT9B BHMT2

Weak evidence from HITS-CLIP, PMID 24906430 (2):
SPRY4 PYGO1

Weak evidence from HITS-CLIP, PMID 27418678 (3):
- AMPD3 (adenosine monophosphate deaminase 3)
- MATCAP1 (microtubule associated tyrosine carboxypeptidase 1)
- MAF (MAF bZIP transcription factor)

Weak evidence from PAR-CLIP, PMID 20371350 (3):
SKI, SCN2B, PEG10

Weak evidence from PAR-CLIP, PMID 21572407 (1):
RIMOC1

Weak evidence from PAR-CLIP, PMID 23446348 (3):
EMP1, HNRNPA0, NACC2

Weak evidence from PAR-CLIP, PMID 23592263 (24):
ASCL2, B4GALT5, CACNA2D2, CAPN15, CHAC1, COPZ1, CYP2W1, DDI2, FASTK, FEM1A, FGFR4, IGFBP4, MTHFSD, NID1, NKX2-2, PIN1, PLEC, SESTD1, SETD1B, SHOC2, SLC27A1, TNRC6B, TXLNA, UNK

Weak evidence from PAR-CLIP, PMID 24398324 (2):
- PCGF3 (polycomb group ring finger 3)
- RFWD3 (ring finger and WD repeat domain 3)

Weak evidence from PAR-CLIP, PMID 26701625 (24):
- BCL9L (BCL9 like)
- CNOT12 (CCR4-NOT transcription complex subunit 12)
- COLGALT1 (collagen beta(1-O)galactosyltransferase 1)
- CSK (C-terminal Src kinase)
- CTXN1 (cortexin 1)
- DCAKD (dephospho-CoA kinase domain containing)
- EFNB1 (ephrin B1)
- FBXL18 (F-box and leucine rich repeat protein 18)
- GIGYF1 (GRB10 interacting GYF protein 1)
- HLA-C (major histocompatibility complex, class I, C)
- LUZP1 (leucine zipper protein 1)
- MAP2K3 (mitogen-activated protein kinase kinase 3)
- MAP4 (microtubule associated protein 4)
- MSN (moesin)
- NPTXR (neuronal pentraxin receptor)
- PFN1 (profilin 1)
- REXO1 (RNA exonuclease 1 homolog)
- RNF40 (ring finger protein 40)
- SIN3A (SIN3 transcription regulator family member A)
- SLC25A23 (solute carrier family 25 member 23)
- SMTN (smoothelin)
- SMYD5 (SMYD family member 5)
- TIMM50 (translocase of inner mitochondrial membrane 50)
- UBL5 (ubiquitin like 5)

Weak evidence from PAR-CLIP, PMID 27292025 (5):
SLC10A3 KDM6B TESPA1 TMEM184B MDK

microRNA: hsa-miR-3151-5p
